Production and function of hydrogen sulfide in plants
Hydrogen Sulfide: A Gaseous Molecule in Postharvest Freshness. Jianqiang Huo, et al. Front Plant Sci. 2018;9:1172. PMC6119812, FIGURE 1

Production and function of hydrogen sulfide in plants. Production (A): The red arrows indicate sulfite is reduced to H2S (); the green arrows indicate H2S is produced from L-CDes catalytic pathway (); the yellow arrows show H2S generation in the presence of reductants (); the light blue arrows represent H2S generated from the pathway catalyzed by D-CDes (); the brown arrows show the H2S was generated from the reaction of L-cysteine and cyanide (); the black arrows show H2S is produced from the reverse reaction of synthesis of cysteine (). The red words represent the key enzymes involving in various pathways. Function (B): a, the roles of H2S in delaying senescence and decay of horticultural products. b, the involvement of H2S in the generation and signaling of transduction of ethylene. c, the effect of H2S on antioxidant enzymes in vivo the fungi. d, the roles of H2S in regulating the antioxidant system in horticultural plants.
